Organism: Homo sapiens

Receptors in cell-cell communication lists:
FGFR3 (Fibroblast growth factor receptor 3): listed by Cellinker (via LIANA), ICELLNET v2; Growth factor: FGF family; PMID 32822567
CNTN5 (Contactin-5): listed by Cellinker (via LIANA)
MILR1 (Allergin-1): listed by Cellinker (via LIANA)
PTPRS (Receptor-type tyrosine-protein phosphatase S): listed by ICELLNET v2; Cell adhesion; PMID 32822567

Ligand: IL1RAPL2
Protein name: X-linked interleukin-1 receptor accessory protein-like 2